Pathway: protoheme biosynthesis
Organism: Streptococcus mutans serotype c (strain ATCC 700610 / UA159)

Class: Porphyrin-containing compound metabolism

Member: Coproporphyrin III ferrochelatase, gene cpfC (SMU_2063), UniProt Q8CWW4, EC 4.99.1.9
  coproporphyrin III + Fe(2+) => Fe-coproporphyrin III + 2 H(+) [RHEA:49572]
  Location: Cytoplasm
  Evidence for the pathway: by sequence model
